Reaction: CO2 + Dosa-11-enoyl-ACP (n-C20:1) + NADP(+) + acyl carrier protein + H2O = Eicosanoyl-ACP (n-C20:0) + carboxyacetyl-[acyl-carrier protein] + NADPH
Not balanced or not checked.
Compounds:
- CO2 (MNXM13; chebi:16526), CO2, charge 0, SMILES O=C=O
- Dosa-11-enoyl-ACP (n-C20:1) (MNXM149034; biggM:beheneACP)
- NADP(+) (MNXM5; chebi:58349), C21H25N7O17P3, charge -3, SMILES NC(=O)C1=CC=C[N+]([C@@H]2O[C@H](COP(=O)([O-])OP(=O)([O-])OC[C@H]3O[C@@H](N4C=NC5=C4N=CN=C5N)[C@H](OP(=O)([O-])[O-])[C@@H]3O)[C@@H](O)[C@H]2O)=C1
- acyl carrier protein (named as in the source reaction)
- H2O (WATER; mnx:WATER), H2O, charge 0, SMILES [H]O[H]
- Eicosanoyl-ACP (n-C20:0) (MNXM5733; biggM:arachACP)
- carboxyacetyl-[acyl-carrier protein] (MNXM731937; chebi:17330), C3H3O3S*, charge 0, SMILES [*]SC(=O)CC(=O)O
- NADPH (MNXM738702; chebi:57783), C21H26N7O17P3, charge -4, SMILES NC(=O)C1=CN([C@@H]2O[C@H](COP(=O)([O-])OP(=O)([O-])OC[C@H]3O[C@@H](N4C=NC5=C4N=CN=C5N)[C@H](OP(=O)([O-])[O-])[C@@H]3O)[C@@H](O)[C@H]2O)C=CC1

The same reaction in each source database:
- BiGG: Acyl carrier protein + CO2 CO2 + H2O H2O + Nicotinamide adenine dinucleotide phosphate + Dosa-11-enoyl-ACP (n-C20:1) = 2 H+ + Malonyl-[acyl-carrier protein] + Nicotinamide adenine dinucleotide phosphate - reduced + Eicosanoyl-ACP (n-C20:0)

Names: Fatty acid biosynthesis (n-C22:1)

Source identifiers: BiGG FASC221ACP
MetaNetX MNXR99424
